Add2 (MGI:MGI:87919)
GO-CAM causal activity model. Organism: Mus musculus.

Annotated activities:
- Add2 acts causally upstream of or within hemopoiesis [mutant phenotype: PMID 10485892]
- Add2 has structural constituent of cytoskeleton [direct assay: PMID 10485892]
Other statements:
- Add2 (located in membrane) [direct assay: PMID 10485892]
- Add2 (located in postsynaptic density) [direct assay: PMID 17114649]